Organism: Oryza sativa

Steps in order:

Step 1. eriodictyol+NADPH+O2->3',4',5'-pentahydroxyflavanone+NADP++H2O
Equation: eriodictyol + NADPH + H+ + O2 => 3',4',5'-pentahydroxyflavanone + NADP+ + H2O
Compartment: cytosol
Eriodictyol is converted into 3',4',5'-pentahydroxyflavanone by enzymatic activity of an unknown gene product.
Where:
  3',4',5'-pentahydroxyflavanone = dihydrotricetin
Next: step 2

Step 2. 3',4',5'-pentahydroxyflavanone+alpha-ketoglutarate+O2->dihydromyricetin+succinate+CO2
Equation: 3',4',5'-pentahydroxyflavanone + O2 + 2OG => dihydromyricetin + SUCCA + CO2
Compartment: cytosol
Where:
  2OG = 2-oxoglutarate(2-)
  SUCCA = succinate(2-)
Next: step 7

Step 3. eriodictyol+O2+alpha-ketoglutarate->dihydroquercetin+CO2+succinate
Equation: eriodictyol + O2 + 2OG => dihydroquercetin + CO2 + SUCCA
Compartment: cytosol
Enzyme or catalyst: Flavanone-3-hydroxylase, putative (LOC_Os04g56700.1) (F3H-1), flavanone 3-dioxygenase activity (EC 1.14.11.9)
Eriodictyol is converted into dihydroquercetin by enzymatic activity of flavanone-3-hydroxylase.
Where:
  dihydroquercetin = (+)-taxifolin
Next: step 5
Leads on, in another pathway, to: dihydroquercetin+NADPH->leucocyanidin+NADP+

Step 4. dihydrokaempferol + NADPH + H+ + O2 -> dihydroquercetin + NADP+ + H2O
Equation: dihydrokaempferol + NADPH + H+ + O2 => dihydroquercetin + NADP+ + H2O
Compartment: cytosol
Enzyme or catalyst: flavonoid-3-hydroxylase, flavonoid 3'-monooxygenase activity (EC 1.14.14.82)
Dihydrokaempferol is converted into dihydroquercetin by enzymatic activity of flavonoid 3'-monooxygenase
dihydrokaempferol + NADPH + H+ + O2 + H+ <=> dihydroquercetin + NADP+ + H2O
Where:
  flavonoid-3-hydroxylase = any of flavonoid-3-hydroxylase (LOC_OS10G16974.1) (CYP75B4), flavonoid-3-hydroxylase (LOC_OS10G17260.1) (CYP75B3)
Next: step 5
Leads on, in another pathway, to: dihydroquercetin+NADPH->leucocyanidin+NADP+

Step 5. dihydroquercetin+NADPH+O2->a hydroxyflavonone+dihydromyricetin+NADP++H2O
Equation: dihydroquercetin + NADPH + H+ + O2 => a hydroxyflavonone + dihydromyricetin + NADP+ + H2O
Compartment: cytosol
Dihydroquercetin is converted into dihydromyricetin by enzymatic activity of an unknown gene product.
Next: step 7

Step 6. dihydrokaempferol+NADPH+O2->dihydromyricetin+NADP++H2O
Equation: dihydrokaempferol + NADPH + H+ + O2 => dihydromyricetin + NADP+ + H2O
Compartment: cytosol
Dihydrokaempferol is conevrted into dihydromyricetin by enzymatic activity of an unknown gene product.
Next: step 7

Step 7. dihydromyricetin+NADPH->leucodelphinidin+NADP+
Equation: dihydromyricetin + NADPH + H+ => leucodelphinidin + NADP+
Compartment: cytosol
Enzyme or catalyst: cinnamoyl CoA reductase (LOC_OS09G09230.1), dihydroflavanol 4-reductase activity (EC 1.1.1.219)
Dihydromyricetin is converted into leucodelphinidin by enzymatic activity of dihydroflavonol-4-reductase.
Where:
  leucodelphinidin = flavan-3,3',4,4',5,5',7-heptol

Participating genes (4): CYP75B3, CYP75B4, F3H-1, LOC_OS09G09230.1

Pathway: Leucodelphinidin biosynthesis
Plant Reactome R-OSA-1119322; GO: obsolete leucoanthocyanidin biosynthetic process (GO:0051557)

Parent pathway: Secondary metabolism

leucodelphinidin biosynthesis
Developed by Gramene.org